Reduced, Reproductive Success
Key event 675, AOP-Wiki

Level of organisation: Individual
Component: process reproductive process (GO:0022414), action decreased
Component: process reproduction (GO:0000003), action decreased
Upstream events: Decrease, Ovulation; Reduced, Ability to attract spawning mates; Reduced, Meiotic prophase I/metaphase I transition, oocyte; Increased, Chromosome misseggregation
Downstream events: Decrease, Population growth rate

Part of:
- Cyclooxygenase inhibition leading to reproductive dysfunction (AOP 63, as adverse outcome)
- Cyclooxygenase inhibition leading to reproductive dysfunction via inhibition of female spawning behavior (AOP 100, as adverse outcome)
- Cyclooxygenase inhibition leading to reproductive dysfunction via inhibition of pheromone release (AOP 101, as adverse outcome)
- Cyclooxygenase inhibition leading to reproductive dysfunction via interference with meiotic prophase I /metaphase I transition (AOP 102, as adverse outcome)
- Cyclooxygenase inhibition leading to reproductive dysfunction via interference with spindle assembly checkpoint (AOP 103, as adverse outcome)